microRNA: hsa-miR-210-3p
Species: Ovis aries
Database: miRTarBase
Content: experimentally tested microRNA to target interactions; genes are those of the organism named

Repressed targets with strong evidence (1):
- FABP4 (fatty acid binding protein 4, adipocyte): Luciferase reporter assay, Western blotting, qRT-PCR; PMID 32485948
